Regulon: SiaR regulon
Species: Salmonella typhimurium LT2
Database: RegPrecise 3
Biological process: Sialic acid utilization
Effector: Glucosamine-6-phosphate
Regulator family: RpiR
Regulator locus tag: STM1127
Regulog: SiaR - Enterobacteriales
Regulator type: Transcription factor
Regulation mode: repressor (activator)
Size: 5 genes in 2 operons
Method: comparative genomics reconstruction; positions are relative to the first gene's start codon

Regulated operons:
Operon nanM-nanC
  Site: GATGAAGCTTTACTCCAAT at -32 (score 5)
  nanM (STM1130): Sialic acid-induced transmembrane protein YjhT(NanM), possible mutarotase
  nanC (STM1131): N-acetylneuraminic acid outer membrane channel protein NanC
Operon nanE-nanP-siaR
  Site: AACGGAGCAAAACTTCAAA at -37 (score 4.9)
  nanE (STM1129): N-acetylmannosamine-6-phosphate 2-epimerase (EC 5.1.3.9)
  nanP (STM1128): Predicted sialic acid transporter
  siaR (STM1127): Sialic acid utilization regulator, RpiR family
